Pathway figure: Metabolic pathways of organic acids and their metabolites with mass spectra and cleavage patterns/structural formulae
Paper: Qishiwei Zhenzhu Pills Protect Against Cerebral Ischemia via the P53/Cytochrome C/Apoptotic Protease Activating Factor 1‐Mediated Mitochondrial Apoptosis Pathway. Yinglian Song, et al. CNS Neurosci Ther. 2025 Jun;31(6). PMC12198660, F4

Caption: Metabolic pathways of organic acids and their metabolites with mass spectra and cleavage patterns/structural formulae. (A) Gallic acid. (B) Linoleic acid. (C) Caffeic acid. (D) Ellagic acid. (E) Linoleic acid metabolite: Compound 41. (F) Linoleic acid metabolite: Compound 44. (G) Gallic acid metabolite: Compound 2. (H) Caffeic acid metabolite: Compound 7. (I) Ellagic acid metabolite: Compound 22
